Kinetic measurements of one enzymatic reaction
Bacteriophage RB69: DNA-directed DNA polymerase (EC 2.7.7.7), 43 (Q38087). Source: Steady-State Kinetic Characterization of RB69 DNA Polymerase Mutants That Affect dNTP Incorporation (PMID 10387055).
  - forward direction
  values for mutant D222A/D327A, pH 8.8, 30.0 °C: Km(dUTP) 1.3e-06 M, kcat(dUTP) 0.78 s^-1
  values for mutant D222A/D327A/K483A, pH 8.8, 30.0 °C: Km(dUTP) 2.3e-06 M, kcat(dUTP) 0.33 s^-1
  values for mutant D222A/D327A/Y567A, pH 8.8, 30.0 °C: Km(dUTP) 2.4e-06 M, kcat(dUTP) 1 s^-1
  values for mutant D222A/D327A/R482A, pH 8.8, 30.0 °C: Km(dUTP) 2.7e-06 M, kcat(dUTP) 0.0011 s^-1
  values for mutant D222A/D327A/K486A, pH 8.8, 30.0 °C: Km(dUTP) 2.2e-06 M, kcat(dUTP) 0.00022 s^-1
  values for mutant D222A/D327A/K560A, pH 8.8, 30.0 °C: Km(dUTP) 0.00038 M, kcat(dUTP) 0.3 s^-1
  values for mutant D222A/D327A/N564A, pH 8.8, 30.0 °C: Km(dUTP) 2.5e-05 M, kcat(dUTP) 0.33 s^-1

Reaction: dUTP + DNA <-> Diphosphate + DNA (SABIO-RK)